# PdhR regulon

Organism: Erwinia amylovora ATCC 49946
Source: RegPrecise 3
Regulator type: Transcription factor
Regulation mode: repressor
Size: 4 genes in 1 operons
Method: comparative genomics reconstruction; positions are relative to the first gene's start codon

Regulated operons:
- pdhR-aceE-aceF-lpdA. Site: TAAATTGGTATTACCAATTTA at -49 (score 6.6). Genes: pdhR (EAM_0746): Transcriptional repressor for pyruvate dehydrogenase complex, GntR family; aceE (EAM_0747): Pyruvate dehydrogenase E1 component (EC 1.2.4.1); aceF (EAM_0748): Dihydrolipoamide acetyltransferase component of pyruvate dehydrogenase complex (EC 2.3.1.12); lpdA (EAM_0749): Dihydrolipoamide dehydrogenase of pyruvate dehydrogenase complex (EC 1.8.1.4) @ Dihydrolipoamide dehydrogenase (EC 1.8.1.4).

Biological process: Pyruvate metabolism
Effector: Pyruvate
Regulator family: GntR/Others
Regulator locus tag: EAM_0746
Regulog: PdhR - Enterobacteriales
